iEcolC_1368: Tyrosine, Tryptophan, and Phenylalanine Metabolism
Organism: Escherichia coli ATCC 8739
23 reactions and 24 genes.

1. 3-deoxy-D-arabino-heptulosonate 7-phosphate synthetase, EC 2.5.1.54
   D-Erythrose 4-phosphate + H2O + Phosphoenolpyruvate → 2-Dehydro-3-deoxy-D-arabino-heptonate 7-phosphate + Phosphate  (cytosol)
   Genes: EcolC_1082 or EcolC_2908 or EcolC_1927

2. 3-dehydroquinate synthase, EC 4.2.3.4
   2-Dehydro-3-deoxy-D-arabino-heptonate 7-phosphate → 3-Dehydroquinate + Phosphate  (cytosol)
   Genes: EcolC_0324

3. 3-dehydroquinate dehydratase, irreversible, EC 4.2.1.10
   3-Dehydroquinate → 3-Dehydroshikimate + H2O  (cytosol)
   Genes: EcolC_1938

4. Shikimate dehydrogenase, EC 1.1.1.25, 1.1.1.282
   3-Dehydroshikimate + H+ + NADPH ⇌ NADP+ + Shikimate  (cytosol)
   Genes: EcolC_1939 or EcolC_0432

5. Shikimate kinase, EC 2.7.1.71
   ATP + Shikimate → ADP + H+ + Shikimate 5-phosphate  (cytosol)
   Genes: EcolC_0323 or EcolC_3244

6. 3-phosphoshikimate 1-carboxyvinyltransferase, EC 2.5.1.19
   Phosphoenolpyruvate + Shikimate 5-phosphate ⇌ 5-O-(1-Carboxyvinyl)-3-phosphoshikimate + Phosphate  (cytosol)
   Genes: EcolC_2688

7. Chorismate synthase, EC 4.2.3.5
   5-O-(1-Carboxyvinyl)-3-phosphoshikimate → Chorismate + Phosphate  (cytosol)
   Genes: EcolC_1323

8. Anthranilate synthase, EC 4.1.3.27
   Chorismate + L-Glutamine → Anthranilate + L-Glutamate + H+ + Pyruvate  (cytosol)
   Genes: EcolC_2364 and EcolC_2363

9. Acetyl-CoA:anthranilate acetyltransferase
   Acetyl-CoA + Anthranilate → N-Acetylanthranilate + CoA  (cytosol)
   Genes: EcolC_2193

10. Anthranilate phosphoribosyltransferase, EC 2.4.2.18
   Anthranilate + 5-Phospho-alpha-D-ribose 1-diphosphate → Diphosphate + N-(5-Phospho-D-ribosyl)anthranilate  (cytosol)
   Genes: EcolC_2364

11. Phosphoribosylanthranilate isomerase (irreversible), EC 5.3.1.24
   N-(5-Phospho-D-ribosyl)anthranilate → 1-(2-Carboxyphenylamino)-1-deoxy-D-ribulose 5-phosphate  (cytosol)
   Genes: EcolC_2365

12. Indole-3-glycerol-phosphate synthase, EC 4.1.1.48
   1-(2-Carboxyphenylamino)-1-deoxy-D-ribulose 5-phosphate + H+ → C'-(3-Indolyl)-glycerol 3-phosphate + CO2 + H2O  (cytosol)
   Genes: EcolC_2365

13. Tryptophan synthase (indoleglycerol phosphate), EC 4.2.1.20
   C'-(3-Indolyl)-glycerol 3-phosphate + L-Serine → Glyceraldehyde 3-phosphate + H2O + L-Tryptophan  (cytosol)
   Genes: EcolC_2367 and EcolC_2366

14. Tryptophanase (L-tryptophan), EC 4.1.99.1
   H2O + L-Tryptophan ⇌ Indole + Ammonium + Pyruvate  (cytosol)
   Genes: EcolC_4286

15. Tryptophan synthase (indole), EC 4.2.1.122, 4.2.1.20
   Indole + L-Serine → H2O + L-Tryptophan  (cytosol)
   Genes: EcolC_2367 and EcolC_2366

16. Tryptophan synthase (indoleglycerol phosphate), EC 4.1.2.8, 4.2.1.20
   C'-(3-Indolyl)-glycerol 3-phosphate → Glyceraldehyde 3-phosphate + Indole  (cytosol)
   Genes: EcolC_2367 and EcolC_2366

17. Phenylalanine transaminase, EC 2.6.1.57, 2.6.1.5, 2.6.1.9, 2.6.1.1
   2-Oxoglutarate + L-Phenylalanine ⇌ L-Glutamate + Phenylpyruvate  (cytosol)
   Genes: EcolC_3974 or EcolC_2668 or EcolC_4232

18. Tyrosine transaminase, EC 2.6.1.57, 2.6.1.5, 2.6.1.9, 2.6.1.1
   2-Oxoglutarate + L-Tyrosine ⇌ 3-(4-Hydroxyphenyl)pyruvate + L-Glutamate  (cytosol)
   Genes: EcolC_3974 or EcolC_2668

19. Chorismate mutase, EC 5.4.99.5
   Chorismate → Prephenate  (cytosol)
   Genes: EcolC_1084 or EcolC_1083

20. Prephenate dehydrogenase, EC 1.3.1.12
   NAD+ + Prephenate → 3-(4-Hydroxyphenyl)pyruvate + CO2 + NADH  (cytosol)
   Genes: EcolC_1083

21. Prephenate dehydratase, EC 4.2.1.91, 4.2.1.51
   H+ + Prephenate → CO2 + H2O + Phenylpyruvate  (cytosol)
   Genes: EcolC_1084

22. Quinate dehydrogenase, EC 1.1.1.24, 1.1.1.282
   NAD+ + Quinate ⇌ 3-Dehydroquinate + 2 H+ + NADH  (cytosol)
   Genes: EcolC_1939

23. Phospho-L-tyrosine phosphatase (periplasmic)
   H2O + Phosphotyrosine → Phosphate + L-Tyrosine  (periplasm)
   Genes: EcolC_3972

Genes: EcolC_2193, EcolC_2364, EcolC_2363, EcolC_1084, EcolC_1083, EcolC_1323, EcolC_1082, EcolC_2908, EcolC_1927, EcolC_0324, EcolC_1938, EcolC_2365, EcolC_3974, EcolC_2668, EcolC_4232, EcolC_2688, EcolC_1939, EcolC_0432, EcolC_0323, EcolC_3244, EcolC_3972, EcolC_4286, EcolC_2367, EcolC_2366